Biotin biosynthesis in Rhodopseudomonas palustris (strain BisA53)

Class: Cofactor biosynthesis

Sub-pathway: biotin from 7,8-diaminononanoate
Step 1 of 2: ATP-dependent dethiobiotin synthetase BioD, gene bioD (RPE_3401), UniProt Q07L51, EC 6.3.3.3
  (7R,8S)-7,8-diammoniononanoate + CO2 + ATP = (4R,5S)-dethiobiotin + ADP + phosphate + 3 H(+) [RHEA:15805]
  Cofactors: Mg(2+)
  Location: Cytoplasm
  Function: Catalyzes a mechanistically unusual reaction, the ATP-dependent insertion of CO2 between the N7 and N8 nitrogen atoms of 7,8-diaminopelargonic acid (DAPA, also called 7,8-diammoniononanoate) to form a ureido ring.
  Evidence for the pathway: by sequence model
Step 2 of 2: Biotin synthase, gene bioB (RPE_2208), UniProt Q07PI4, EC 2.8.1.6
  (4R,5S)-dethiobiotin + (sulfur carrier)-SH + 2 reduced [2Fe-2S]-[ferredoxin] + 2 S-adenosyl-L-methionine = (sulfur carrier)-H + biotin + 2 5'-deoxyadenosine + 2 L-methionine + 2 oxidized [2Fe-2S]-[ferredoxin] [RHEA:22060]
  Cofactors: [4Fe-4S] cluster, [2Fe-2S] cluster
  Function: Catalyzes the conversion of dethiobiotin (DTB) to biotin by the insertion of a sulfur atom into dethiobiotin via a radical-based mechanism.
  Evidence for the pathway: by sequence model
